Relations of Homo sapiens CCDC28A in Comparative Toxicogenomics Database, through Pathway Commons
This database curates links between chemicals and genes. Its gene-to-gene pairs are inferred by rule, often only because both genes are linked to the same chemical, so the cited papers may not show a direct effect.

CCDC28A has its expression controlled by PIK3CA [PMID 20453058].
CCDC28A has its state changed by AQP7 [PMID 11972053, 32406909]; AQP9 [PMID 11972053, 19341753, 32406909]; AS3MT [PMID 28537708, 32406909]; CTSL [PMID 23968587, 32406909]; GSTO1 [PMID 16930657, 32406909]; PNP [PMID 12928150, 19248796, 32406909]; SLCO1B1 [PMID 16479312, 32406909].
CCDC28A is affected by 17beta-estradiol [PMID 31614463]; CGP 52608 [PMID 28238834]; Lactic Acid [PMID 30851411]; aflatoxin B1 [PMID 22100608]; all-trans-retinoic acid [PMID 23724009]; arsenite(3-) [PMID 32406909]; dicrotophos [PMID 28302478]; ethyl methanesulfonate [PMID 23649840]; formaldehyde [PMID 23649840]; graphene oxide [PMID 33219560, 33219562]; hydrogen peroxide [PMID 20044591]; methyl methanesulfonate [PMID 23649840, 26011545]; paracetamol [PMID 22230336]; perfluorooctane-1-sulfonic acid [PMID 25812627]; perfluorooctanoic acid [PMID 25812627]; sodium arsenite [PMID 34032870]; temozolomide [PMID 31758290]; tunicamycin [PMID 22378314]; urethane [PMID 28818685]; valproic acid [PMID 22083351, 23179753, 25979313, 29154799].
CCDC28A is in a complex with G3BP1; RORA.